19-Chloroproansamitocin <=> 20-O-Methyl-19-chloroproansamitocin
KEGG reaction R09852

## Equation
19-Chloroproansamitocin <=> 20-O-Methyl-19-chloroproansamitocin

## Compounds
  19-Chloroproansamitocin (C20134, C25H32ClNO6)
  20-O-Methyl-19-chloroproansamitocin (C20135, C26H34ClNO6)

## Substrate-product pairs
  19-Chloroproansamitocin / 20-O-Methyl-19-chloroproansamitocin (RC00392)

## Pathways
  Biosynthesis of ansamycins (map01051)
  Biosynthesis of secondary metabolites (map01110)

## Orthologs
  20-O-methyltransferase (asm7, K16034)
